Relations of Homo sapiens DAGLA in PhosphoSitePlus, through Pathway Commons

DAGLA has its phosphorylation controlled by CAMK2A [PMID 23502535].